AMY2A (Homo sapiens): relations recorded in Comparative Toxicogenomics Database

AMY2A is affected by Resveratrol [PMID 23557933]; Selenium [PMID 19244175]; Vitamin E [PMID 19244175]; acrylamide [PMID 32763439]; bisphenol F [PMID 31601247]; cadmium atom [PMID 24376830]; fulvestrant [PMID 31601247].